Otic vesicle development enabled by gjb8 Drer
Organism: Danio rerio
Type: Gene Ontology causal activity model

Activities:
1. activity of gjb8 [PMID 41588186]
   is causally upstream of or within otic vesicle development [PMID 41588186]
2. activity of gjb8 [PMID 41588186]
   is causally upstream of or within auditory behavior [PMID 41588186]
3. activity of gjb8 [PMID 41588186]
   is causally upstream of or within neuromast development [PMID 41588186]

Gene products: gjb8